MNXR100189: Alpha-N-acetylglucosaminidase, lysosomal

Reaction: N-acetyl-D-glucosamine + Heparan sulfate, degradation product 4 = Heparan sulfate, degradation product 3 + H2O
Not balanced or not checked.

The same reaction in each source database:
- BiGG GLCNACASE1ly (Alpha-N-acetylglucosaminidase, lysosomal): N-Acetyl-D-glucosamine + Heparan sulfate, degradation product 4 = H2O H2O + Heparan sulfate, degradation product 3
